Ortholog: methane monooxygenase component A beta chain
KEGG ortholog K16158
Symbol: mmoY
EC: 1.14.13.25

[Reactions catalysed]
  Methane + Oxygen + NADH + H+ <=> Methanol + NAD+ + H2O (R01142)

[Pathways]
  Methane metabolism (map00680)
  Metabolic pathways (map01100)
  Microbial metabolism in diverse environments (map01120)
  Carbon metabolism (map01200)
  Degradation of aromatic compounds (map01220)

[Modules]
  Methane oxidation, methanotroph, methane => formaldehyde (M00174)

[Functional classification]
  Enzymes > 1. Oxidoreductases > 1.14  Acting on paired donors, with incorporation or reduction of molecular oxygen > 1.14.13  With NADH or NADPH as one donor, and incorporation of one atom of oxygen into the other donor > 1.14.13.25  methane monooxygenase (soluble)

[Cross-references]
  RN: R01142
  GO: 0015049

[References]
  Stainthorpe AC et al. The methane monooxygenase gene cluster of Methylococcus capsulatus (Bath). Gene 91:27-34 (1990) PMID:2205538
  Murrell JC et al. Molecular biology and regulation of methane monooxygenase. Arch Microbiol 173:325-32 (2000) doi:10.1007/s002030000158
